Regulated entity: VEGFC
Type: protein
Organism: Homo sapiens
Identifier: P49767
Protein name: Vascular endothelial growth factor C

Curated causal relations that act on it:
NRP2 (Neuropilin-2) up-regulates VEGFC by binding.
  Evidence (PMID 16816121; Homo sapiens, neuron): By in vitro binding studies we found that both vegf-c and vegf-d interact with np2, vegf-c in a heparin-independent and vegf-d in a heparin-dependent manner.

RUNX2 (Runt-related transcription factor 2) increases the expression of VEGFC by transcriptional regulation (indirect).
  Evidence (PMID 22641097; Homo sapiens, thyroid cancer cell line): Effective silencing of Runx2 by short interfering RNA (siRNA) demonstrated downregulation of EMT-related molecules (SNAI2, SNAI3 and TWIST1), MMP2 and vasculogenic factors (VEGFA and VEGFC) in thyroid carcinoma cells.

bevacizumab (antibody) down-regulates the activity of VEGFC by binding.
  Evidence (PMID 15961063; Homo sapiens, colorectal cancer cell): Clinical trials with VEGF inhibitors in a variety of malignancies are ongoing. Recently, a humanized anti-VEGF monoclonal antibody (bevacizumab; Avastin) has been approved by the FDA as a first-line treatment for metastatic colorectal cancer in combination with chemotherapy.